Type: synthetic organic, approved drug

Targets:
- COX-1 [PTGS1] (inhibitor, inhibition, non-selective; pIC50 6.6; human; PMID 29031075)
- COX-2 [PTGS2] (inhibitor, inhibition, non-selective; pIC50 5.6; human; PMID 29031075)
- DP2 receptor [PTGDR2] (agonist, full agonist; pKi 6.1-7.7; human; PMID 12466225, 16256979)
- DP2 receptor [Ptgdr2] (agonist, full agonist; pKi 5.7-6.0; mouse; PMID 12721327, 16030019)
- Peroxisome proliferator-activated receptor-γ [PPARG] (agonist, partial agonist, non-selective; pKd 7.4; human; PMID 11301062, 9013583)
- Proton-coupled folate transporter [SLC46A1] (inhibitor, inhibition, non-selective; pIC50 3.7; human; PMID 17129779)

Ligand: indomethacin